Variant: SLC18A2 mutation
KEGG variant 6571v1, Homo sapiens
Type: Loss of function
Gene: SLC18A2  synaptic vesicular amine transporter

Variations:
mutations; OmimVar: 193001

Networks:
Dopamine and serotonin metabolism (nt06028)
Neuroactive ligand signaling (nt06544)

Diseases:
Infantile-onset parkinsonism-dystonia (H02676)

References:
Rilstone JJ et al. Brain dopamine-serotonin vesicular transport disease and its treatment. N Engl J Med 368:543-50 (2013) doi:10.1056/NEJMoa1207281
